LAMTOR5
Type: protein
Organism: Homo sapiens
Identifier: O43504
Protein name: Ragulator complex protein LAMTOR5

Curated causal relations that act on it:
1. STAT4 (Signal transducer and activator of transcription 4) up-regulates the activity of LAMTOR5 by binding.
  Evidence (PMID 22740693; Homo sapiens): It suggests that HBXIP is able to activate S100A4 promoter via interacting with STAT4 in breast cancer cells, leading to the up-regulation of S100A4. here we first report that the transcription factor STAT4 plays a role in regulating S100A4 mediated by HBXIP in breast cancer.
2. ATM (Serine-protein kinase ATM) up-regulates the activity of LAMTOR5 by phosphorylation.
  Evidence (PMID 23667255; Homo sapiens): Strikingly, we found that the kinase ataxia telangiectasia mutated (ATM) phosphorylated HBXIP at Ser (108). The knockdown of ATM by siRNA remarkably decreased the levels of serine phosphorylation and blocked the nuclear import of HBXIP.
3. hsa-miR-520b-3p (microRNA) represses the expression of LAMTOR5 by post transcriptional regulation.
  Evidence (PMID 21343296; Homo sapiens): These data suggest that miR-520b is able to regulate breast cancer cell migration by directly targeting HBXIP.